Ganglioside GQ1b alpha
======================

SwissLipids class SLM:000782007.
Synonyms: N-acetyl-alpha-neuraminosyl-(2->3)-beta-D-galactosyl-(1->3)-[N-acetyl-alpha-neuraminosyl-(2->6)]-N-acetyl-beta-D-galactosaminyl-(1->4)-[N-acetyl-alpha-neuraminosyl-(2->8)-N-acetyl-alpha-neuraminosyl-(2->3)]-beta-D-galactosyl-(1->4)-beta-D-glucosyl-(1<->1')-ceramide(4-)
Parent class: Ganglioside
Formula: C74H114N6O55R2
SMILES: [C@@]1(O[C@H]2[C@H]([C@H](O[C@H]([C@@H]2O)O[C@@H]3[C@H](O[C@@H](OC[C@@H]([C@@H](*)O)NC(=O)*)[C@@H]([C@H]3O)O)CO)CO)O[C@H]4[C@@H]([C@H]([C@@H](O)[C@H](O4)CO[C@]5(O[C@]([C@@H]([C@H](C5)O)NC(C)=O)([C@@H]([C@H](O)CO)O)[H])C([O-])=O)O[C@@H]6O[C@@H]([C@@H]([C@@H]([C@H]6O)O[C@]7(O[C@]([C@@H]([C@H](C7)O)NC(C)=O)([C@@H]([C@@H](CO)O)O)[H])C([O-])=O)O)CO)NC(C)=O)(O[C@]([C@H](NC(=O)C)[C@H](C1)O)([C@@H]([C@H](O[C@]8(O[C@]([C@@H]([C@H](C8)O)NC(C)=O)([C@@H]([C@@H](CO)O)O)[H])C([O-])=O)CO)O)[H])C([O-])=O
ChEBI: CHEBI:141711
Subclasses: Ganglioside GQ1b alpha (d18:1(4E)); Ganglioside GQ1b alpha(d18:0); Ganglioside GQ1b alpha(t18:0); Ganglioside GQ1b alpha(d20:0); Ganglioside GQ1b alpha(d20:1(4E))